Organism: Escherichia coli K-12 MG1655
Source: RegulonDB 14.5
Location: 1648508-1652708, forward strand
Promoter sequences: the transcription start is the capital letter

Genes in order:
1. ydfA (b1571): Qin prophage; DUF1391 domain-containing protein YdfA
2. ydfB (b1572): Qin prophage; uncharacterized protein YdfB
3. ydfC (b1573): Qin prophage; uncharacterized protein YdfC
4. dicF (b1574): Qin prophage; small regulatory RNA DicF
5. dicB (b1575): Qin prophage; cell division inhibition protein DicB
6. ydfD (b1576): Qin prophage; lysis protein
7. ydfE (b1577): Qin prophage; protein YdfE
8. insD7 (b1578): Qin prophage; putative transposase
9. intQ (b1579): Qin prophage; putative defective integrase

Transcription units:
- ydfA, ydfB, ydfC, from promoter ydfAp8 (sigma70), start -70 from ydfA, sequence gttagctatagcatacaaaatcacttgaccgatatgttagtcatggctaatcttgtttgcAtcaacacaccgcacggtgtt. Weak evidence.
- dicF. Weak evidence.
- dicB, ydfD, ydfE, insD7, intQ, from promoter dicBp (sigma70), start -12 from dicB, sequence attgttaactggttaacgtcacctggaggcaccaggcactgcatcacaaaattcattgttGaggacgcgataatgaaaacg; repressed by DicA. Weak evidence, PMID 3041373, 3911021, 6343351.
- ydfA, ydfB, ydfC, dicF, dicB, ydfD. Unrated evidence, PMID 37439671.

Operon: dicB-ydfDE-insD-intQ
